friel_1995 (CellML model, repository ModelEngineering/ExplorerSB)

Publication: PMID 7612818

This is the CellML description of David Friel's 1995 model of calcium oscillations in sympathetic neurons.

Component rate_constants
  values: kappa_P1 = 0.132 per second, kappa_P2 = 3.78 per second, kappa_L2_0 = 0.054 per second, kappa_L2_1 = 2.4 per second, n = 3
  kappa_L1 = {5e-06 if time >= 0 and time < 40; otherwise 2e-05}
  kappa_L2 = kappa_L2_0 + kappa_L2_1 / (1 + (Kd_Ca / Ca_i)^n)
  Kd_Ca = {1000 if time >= 0 and time < 80; otherwise 500}
Component cytosolic_calcium
  values: Ca_i = 75 nanomolar, Ca_o = 2e+06 nanomolar, gamma = 0.24
  d(Ca_i)/dtime = (-(kappa_L1 + kappa_P1 + gamma * (kappa_L2 + kappa_P2))) * Ca_i + gamma * kappa_L2 * Ca_s + kappa_L1 * Ca_o
  Ca_i_ss = Ca_o / (1 + kappa_P1 / kappa_L1)
Component subspace_calcium
  values: Ca_s = 5300 nanomolar
  d(Ca_s)/dtime = (kappa_L2 + kappa_P2) * Ca_i - kappa_L2 * Ca_s
  Ca_s_ss = Ca_i_ss * (1 + kappa_P2 / kappa_L2)